Characterised fungal biosynthetic genes: UCS1025A (FunBGCs)

Organism: Acremonium sp. KY4917

Genes, in cluster order
- ucsB (QBC88146.1; 288 aa, +): methyltransferase UcsB